# Synaptic vesicle glycoprotein 2B (gene SV2B, UniProt Q7L1I2, HMDBP08021, locus 15q26.1)

Organism: Homo sapiens
Location: Cytoplasmic vesicle; Cytoplasmic vesicle; Multi-pass membrane protein; secretory vesicle; secretory vesicle; acrosome; synaptic vesicle membrane
General function: Involved in transmembrane transport
Specific function: Probably plays a role in the control of regulated secretion in neural and endocrine cells
Domains: MFS_1 (PF07690), Sugar_tr (PF00083)

## Associated metabolites
Calcium

## Gene Ontology
Component: membrane; integral to membrane; intrinsic to membrane; membrane part; cell part
Function: transporter activity
Process: transmembrane transport; transport; establishment of localization

## References
PMID 15489334, PMID 9872452